# accA

Organism: Bacillus subtilis 168
Source: DBTBS 4.1

Genes
Genes Synonyms Direction Genome position Function COG ID
accA
- 2987731..2988708 COG0825I

Operon evidence: Genome analysis
Reference: Lapidus A, et al. (1997), Genbank AF008220

Promoters

No Data

Terminator

Terminator sequence Absolute position Position from stop codon Free energy [kcal/mol] Downstream of
ATAAACGTGAAGCCTTTGGCTCACGTTTATTTTTTGTGAC
     >>>>>>>>>   <<<<<<<<
2987706..2987725
6..25
-11.4
accA
